Organisms with evidence: Arabidopsis thaliana, Camellia sinensis, Catharanthus roseus, Lupinus luteus
Source: PlantCyc 17.0

Reactions in order:
1. S-adenosyl-L-homocysteine + H2O => L-homocysteine + adenosine (EC 3.13.2.1)
   enzyme: S-adenosylhomocysteine hydrolase [Lupinus luteus], gene not recorded; inhibited by N-ethylmaleimide (irreversible), inosine, adenosine, L-homocysteine, p-hydroxymercuribenzoate (irreversible); evidence: PMID 11732617. Note: The enzyme was purified to homogeneity from yellow lupin. Only the dimeric form of the enzyme is active. Intact -SH groups are essential for enzyme activity since treatment with anti-sulfhydryl reagents such as p-hydroxymercuribenzoate or N-ethylmaleimide completely abolished the enzyme activity. The reaction is reversible and that the equilibrium favors the synthesis of SAH. It was calculated that the synthesis of SAH is 60 times faster than the hydrolysis of SAH. The hydrolysis products of SAH are inhibitory to the hydrolysis reaction. Two cDNA sequences were later isolated from yellow lupin.
   enzyme: S-adenosylhomocysteine hydrolase [Catharanthus roseus], encoded by SAHH
   enzyme: adenosylhomocysteinase [Arabidopsis thaliana], encoded by AT4G13940
2. 5-methyltetrahydropteroyl tri-L-glutamate + L-homocysteine => tetrahydropteroyl tri-L-glutamate + L-methionine (EC 2.1.1.14)
   enzyme: methionine synthase [Arabidopsis thaliana], encoded by AT3G03780; evidence: PMID 15024005. Note: Arabidopsis contains three isoforms of methionine synthase, one located in the chloroplast and involved in de novo methionine synthesis (AtMS3), and the other two in the cytosol which are involved in the SAM cycle (AtMS1 and AtMS2). The vitamin B12-independent methionine synthases AtMS1 and AtMS2 have a clear substrate preference with polyglutamate forms of 5-methyltetrahydrofolate as the methyl donor. The monoglutamate form is not efficiently accepted.
   enzyme: methionine synthase [Catharanthus roseus], encoded by metE; evidence: PMID 7601135. Note: There are two types of methionine synthase, cobalamin (vitamin B12) -dependent and cobalamin-independent. Plants, not able to synthesize cobalamin, only have the cobalamin-independent enzyme. The C. roseus methionine synthase was shown not require cobalamin for activity. The enzyme accepts triglutamate form of methyltetrahydrofolate as the methyl donor, but not the monoglutamate form. The plant enzyme displayed different enzyme properties compared to the E.coli MetE. The bacteria enzyme requires phosphate in millimolar range for enzyme activity, whereas the plant enzyme does not need phosphate. Phosphate in 10 mM concentration however has an inhibitory effect on the plant enzyme. The bacteria enzyme requires Mg2+ for full activity, whereas the plant enzyme does not require divalent cations for full activity.
   enzyme: methionine synthase [Solanum tuberosum], encoded by StMS1
   enzyme: 5-methyltetrahydropteroyltriglutamate:homocysteine S-methyltransferase [Arabidopsis thaliana], encoded by AT5G17920; evidence: PMID 15024005. Note: Arabidopsis contains three isoforms of methionine synthase, one located in the chloroplast and involved in de novo methionine synthesis (AtMS3), and the other two in the cytosol which are involved in the SAM cycle (AtMS1 and AtMS2). The vitamin B12-independent methionine synthases AtMS1 and AtMS2 have a clear substrate preference with polyglutamate forms of 5-methyltetrahydrofolate as the methyl donor. The monoglutamate form is not efficiently accepted.
3. ATP + L-methionine + H2O => S-adenosyl-L-methionine + phosphate + pyrophosphate (EC 2.5.1.6)
   enzyme: S-adenosyl-L-methionine synthetase [Oryza], encoded by pOS-SAMS2; evidence: PMID 9375784. Note: A cDNA clone was isolated from rice seedling. Total RNAs isolated from leaves, stems and roots of light grown 2 week old rice seedlings and probed with 32P labelled OSSAMS2 fragment. The OSSAMS2 gene was expressed in all parts of the seedling except green leaves.
   enzyme: S-adenosylmethionine synthetase [Catharanthus roseus], encoded by SAMS1; activated by ammonium, K+; inhibited by ADP, S-adenosyl-L-methionine, CTP, triphosphate, L-ethionine, GTP, phosphate, pyrophosphate; evidence: PMID 9037140. Note: SAM synthetase is encoded by a small gene family of three members in C. roseus. The three genes are differentially expressed in seedlings, and in cell cultures treated with salt stress, nutrient stress and fungal elicitor. The three isoenzymes however have similar properties such as subcellular location, protein size, Kms for substrates, optimum pH and temperature, dependence on cations, inhibition by end products and other metabolites.
   enzyme: methionine adenosyltransferase [Arabidopsis thaliana], gene not recorded; evidence: PMID 2535470. Note: The predicted protein from gene SAM-1 is highly similar to E.coli and yeast AdoMet synthetase. The expression pattern of SAM-1 in Arabidopsis correlates well with AdoMet synthetase activity. Study of AdoMet synthetase in barley and pea indicates a requirement for Mg2+ and a monovalent cation for enzyme activity. In plants, AdoMet synthetase is feedback inhibited by S-adenosylmethionine (SAM).

Genes (8): SAHH, AT4G13940, AT3G03780, metE, StMS1, AT5G17920, pOS-SAMS2, SAMS1

The pathway described above is: S-adenosyl-L-methionine salvage II

Identifier: PWY-5041
Pathway class: S-adenosyl-L-methionine Biosynthesis
Expected taxonomic range: Eukaryota; Bacteria; Archaea
References: PMID 15024005, 11418110

Summary:
About 20% of methionine is used as a building block of proteins, and the rest of the methionine pool is converted to S-adenosyl-L-methionine (SAM) which is a methyl donor used for many cellular transmethylation reactions. Utilization of the methyl group of SAM is coupled by recycling of the homocysteinyl moiety and regeneration of methionine via the S-adenosyl-L-methionine salvage II (SAM cycle), also known as the activated methyl cycle. Within the SAM cycle, upon donating the methyl group, SAM is converted to S-adenosyl-L-homocysteine (SAH). SAH is then hydrolyzed to homocysteine by SAH hydrolase. The SAH hydrolase reaction is reversible and the equilibrium favors the synthesis of SAH not the hydrolysis of SAH. Thus removal of the hydrolysis products, homocysteine and adenosine, is critical to continual the SAM cycle, which is achieved by metabolizing homocysteine to methione via methione synthase. SAM is then regenerated from methionine to finish the cycle. The pathway is believed to occur universally in many organisms and is located in the cytosol[PMID 15024005]. The SAM cycle was shown to operate in young tea leaves where caffeine biosynthesis also occurs. The methyl group donated by SAM and the adenosine released from SAH were both incorporated to caffeine [PMID 11418110]. The methyl group is used in the three N-methylation steps of caffeine biosynthesis, whereas adenosine is one of the sources of the purine ring of caffeine.
